Slfn1 (MGI:MGI:1313259)
Organism: Mus musculus
Type: Gene Ontology causal activity model

Annotated activities:
- Slfn1 acts causally upstream of or within negative regulation of G1/S transition of mitotic cell cycle [genetic interaction: PMID 15946944]
- Slfn1 acts causally upstream of or within negative regulation of protein phosphorylation [direct assay: PMID 15946944]
- Slfn1 acts causally upstream of or within negative regulation of T cell proliferation [direct assay: PMID 18373498]
- Slfn1 acts causally upstream of or within obsolete negative regulation of G1/S transition of mitotic cell cycle by negative regulation of transcription from RNA polymerase II promoter [direct assay: PMID 15946944]
- Slfn1 acts causally upstream of or within negative regulation of cell population proliferation [direct assay: PMID 9846487]
- Slfn1 acts causally upstream of or within negative regulation of transcription by RNA polymerase II (occurs in T cell) [direct assay: PMID 18373498]
- Slfn1 acts causally upstream of or within regulation of cell cycle [direct assay: PMID 9846487]
- Slfn1 has protein binding; input Dnajb6 [physical interaction: PMID 18373498]
Other statements:
- Slfn1 (located in cytoplasm (part of T cell)) [direct assay: PMID 18373498]
- Slfn1 (located in nucleus (part of T cell)) [direct assay: PMID 18373498]